Lipoprotein biosynthesis (signal peptide cleavage) in Streptococcus pyogenes serotype M18 (strain MGAS8232)

Class: Protein modification

Member: Lipoprotein signal peptidase, gene lspA (spyM18_0888), UniProt Q8P1G4, EC 3.4.23.36
  Release of signal peptides from bacterial membrane prolipoproteins. Hydrolyzes -Xaa-Yaa-Zaa-|-(S,diacylglyceryl)Cys-, in which Xaa is hydrophobic (preferably Leu), and Yaa (Ala or Ser) and Zaa (Gly or Ala) have small, neutral side chains.
  Location: Cell membrane; Multi-pass membrane protein
  Evidence for the pathway: by sequence model
